Protein: LOC100125989
Species: Oryctolagus cuniculus
Database: PhosphoSitePlus regulatory sites
Protein type: Actin-binding; Motility/polarity/chemotaxis; Motor
UniProt: P58772

Modified sites with a known effect (1):
- S283 phosphorylation: HALNDMTsI______ | domain Tropomyosin | function: molecular association, regulation | process: cytoskeletal reorganization | protein binding: TPM1 (induced) | note: sedimentation and viscometry methods have been used to describe the head-to-tail interaction of TPM1 protein | PMID 10833280
